Organism: Mus musculus
Source: PhosphoSitePlus regulatory sites

Modified sites with a known effect (1):
- S245 phosphorylation: FPLRKTAsEPNLKLR | function: intracellular localization; enzymatic activity, inhibited | process: transcription, altered | PMID 36477534; 36477539

Protein: Hdac4 (histone deacetylase 4)
Protein type: DEACETYLASE; Deacetylase; EC 3.5.1.98; Hydrolase; Nuclear receptor co-regulator; SUMO LIGASE
UniProt: Q6NZM9
